Pathway figure: Schematic representation of bile acid synthesis by the classical neutral pathway
Paper: Bile acids: Chemistry, physiology, and pathophysiology. Maria J Monte, et al. World J Gastroenterol. 2009 Feb 21;15(7):804-816. PMC2653380, F3
Automatic matches of the figure's words to Homo sapiens gene names (unchecked): HSD3B7, AKR1C4, CYP27A1, AMACR, BAAT
Automatic matches of the figure's words to Mus musculus gene names (unchecked): Hsd3b7, Cyp27a1, Amacr, Baat

Caption: Schematic representation of bile acid synthesis by the classical neutral pathway. AKR1C4: 3α-hydroxysteroid dehydrogenase; AKR1D1: Δ4–3-oxosteroid-5β-reductase; AMACR: Alpha methylacyl-CoA racemase; BAAT: Bile acid; CoA: Amino acid N-acyltransferase (1A minor cytosolic fraction does also exist); BACS: Bile acid CoA synthetase; BCOX: Branched-chain acyl CoA oxidase; BDP: D-bifunctional protein hydratase; CYP27A1: Sterol 27-hydroxylase; CYP7A1: Cholesterol 7α-hydroxylase; CYP8B1: Sterol 12α-hydroxylase; HSD3B7: 3β-hydroxy-Δ5-C27-steroid dehydrogenase/isomerase; SCPx: Sterol carrier protein X; VLCS: Very long-chain acyl CoA synthetase; ER: Endoplasmic reticulum.
